Type: peptide

Targets:
1. CoV 3C-like (main) protease (inhibitor, inhibition; pIC50 5.4; sars-cov-2; PMID 32541865)
2. proteasome 20S subunit beta 2 (inhibitor, inhibition; pKi 6.5; PMID 16686537)
3. proteasome 20S subunit beta 5 [PSMB5] (inhibitor, inhibition; pKi 8.4; human; PMID 16686537)

Ligand: MG-132